Pathway figure: Intrinsic and extrinsic apoptotic pathways in human endometrial stromal cells induced by p,pʹ-bis-[4-chlorophenyl]-1,1,1-trichloroethane (DDT)
Paper: p,pʹ-DDT induces apoptosis in human endometrial stromal cells via the PI3K/AKT pathway and oxidative stress. So Ra Oh, et al. Clin Exp Reprod Med. 2024 Sep;51(3). PMC11372311, F6

Caption: Intrinsic and extrinsic apoptotic pathways in human endometrial stromal cells induced by p,pʹ-bis-[4-chlorophenyl]-1,1,1-trichloroethane (DDT). In this model, we propose that p,pʹ-DDT promotes the induction of cytochrome C by elevating expression of Bcl-2-associated X protein (Bax) and decreasing expression of B-cell lymphoma 2 (Bcl-2). This alteration in Bax and Bcl-2 expression then acts in conjunction with apoptotic protease activating factor 1 (APAF-1) to activate procaspase 9, which in turn triggers the extrinsic pathway, leading to apoptosis. Mito, mitochondria
